Organism: Bacillus cereus (strain ZK / E33L)

Member: Thymidylate synthase, gene thyA (BCE33L2020), UniProt Q63BV5, EC 2.1.1.45
  dUMP + (6R)-5,10-methylene-5,6,7,8-tetrahydrofolate = 7,8-dihydrofolate + dTMP [RHEA:12104]
  Location: Cytoplasm
  Function: Catalyzes the reductive methylation of 2'-deoxyuridine-5'-monophosphate (dUMP) to 2'-deoxythymidine-5'-monophosphate (dTMP) while utilizing 5,10-methylenetetrahydrofolate (mTHF) as the methyl donor and reductant in the reaction, yielding dihydrofolate (DHF) as a by-product. This enzymatic reaction provides an intracellular de novo source of dTMP, an essential precursor for DNA biosynthesis.
  Evidence for the pathway: by sequence model

Pathway: dTTP biosynthesis (pyrimidine metabolism) in Bacillus cereus (strain ZK / E33L).
